SLC12A7 (Homo sapiens): relations recorded in Recon X
These relations were computed from reaction records, so a cited paper may support only one of the underlying steps.

SLC12A7 catalyses a step that follows the step catalysed by ADA [PMID 8663127, 10187864, 10347194, 10600773, 12381379, 12657561 and 2 more]; AKR1A1 [PMID 8663127, 10187864, 10347194, 10600773, 12009299, 12657561 and 2 more]; AKR1B1 [PMID 8663127, 10187864, 10347194, 10600773, 12009299, 12657561 and 2 more]; ALDH1A3 [PMID 5498429, 8663127, 10187864, 10347194, 10600773, 12657561 and 1 more]; ALDH3A1 [PMID 5498429, 8663127, 10187864, 10347194, 10600773, 12657561 and 1 more]; ALDH3B1 [PMID 5498429, 8663127, 10187864, 10347194, 10600773, 12657561 and 1 more]; ALDH3B2 [PMID 5498429, 8663127, 10187864, 10347194, 10600773, 12657561 and 1 more]; AMPD1 [PMID 1400401, 2345176, 8663127, 10187864, 10347194, 10600773 and 2 more]; AMPD2 [PMID 1400401, 2345176, 8663127, 10187864, 10347194, 10600773 and 2 more]; AMPD3 [PMID 1400401, 2345176, 8663127, 10187864, 10347194, 10600773 and 2 more]; AOC1 [PMID 2051998, 3111885, 7040832, 8663127, 8920635, 9119395 and 15 more]; AOC2 [PMID 4156831, 8255365, 8663127, 8920635, 9653080, 9924972 and 11 more]; AOC3 [PMID 2051998, 3111885, 4156831, 7040832, 8255365, 8663127 and 22 more]; ATP1A1 [PMID 2430951, 2477373, 2559024, 2838329, 8663127, 8798450 and 19 more]; ATP1A2 [PMID 2430951, 2477373, 2559024, 2838329, 8663127, 8798450 and 19 more]; ATP1A3 [PMID 2430951, 2477373, 2559024, 2838329, 8663127, 8798450 and 19 more]; ATP1A4 [PMID 2430951, 2477373, 2559024, 2838329, 8663127, 8798450 and 19 more]; ATP1B1 [PMID 2430951, 2477373, 2559024, 2838329, 8663127, 8798450 and 19 more]; ATP1B2 [PMID 2430951, 2477373, 2559024, 2838329, 8663127, 8798450 and 19 more]; ATP1B3 [PMID 2430951, 2477373, 2559024, 2838329, 8663127, 8798450 and 19 more]; ATP1B4 [PMID 8663127, 8833915, 9159180, 10187864, 10347194, 10456317 and 4 more]; ATP4A [PMID 1656976, 2160952, 7900835, 8045293, 8663127, 10187864 and 7 more]; ATP4B [PMID 1656976, 2160952, 7900835, 8045293, 8663127, 10187864 and 7 more]; CDA [PMID 7923172, 8001985, 8422236, 8663127, 10187864, 10347194 and 5 more]; CLTRN [PMID 8663127, 10187864, 10347194, 10600773, 12657561, 12739168 and 6 more].
SLC12A7 catalyses a step that follows the step catalysed by CTH [PMID 6461656, 8663127, 10187864, 10347194, 10600773, 10727430 and 3 more]; DCTD [PMID 7642519, 7685356, 8663127, 10187864, 10347194, 10600773 and 2 more]; FTCD [PMID 8663127, 10187864, 10347194, 10600773, 12657561, 14697341 and 1 more]; GDA [PMID 8663127, 10075721, 10187864, 10347194, 10600773, 12657561 and 1 more]; GMPR [PMID 8188226, 8663127, 10187864, 10347194, 10600773, 12009299 and 2 more]; GMPR2 [PMID 8188226, 8663127, 10187864, 10347194, 10600773, 12009299 and 2 more]; GNPDA1 [PMID 8663127, 9714720, 10187864, 10347194, 10600773, 12657561 and 1 more]; GNPDA2 [PMID 8663127, 9714720, 10187864, 10347194, 10600773, 12657561 and 1 more]; HAL [PMID 8530107, 8663127, 10187864, 10347194, 10600773, 12657561 and 1 more]; HIBCH [PMID 3888072, 8663127, 10187864, 10347194, 10600773, 12657561 and 1 more]; HMBS [PMID 2875434, 8663127, 10187864, 10347194, 10600773, 12657561 and 1 more]; IDH1 [PMID 319948, 894284, 3003502, 4436326, 5114531, 8663127 and 5 more]; IDH2 [PMID 319948, 894284, 3003502, 4436326, 5114531, 8663127 and 5 more]; LPO [PMID 8663127, 10187864, 10347194, 10600773, 10753880, 12657561 and 2 more]; MAOA [PMID 4156831, 8255365, 8663127, 8920635, 9653080, 9924972 and 11 more]; MAOB [PMID 4156831, 8255365, 8663127, 8920635, 9653080, 9924972 and 11 more]; PNPO [PMID 6380540, 8663127, 10187864, 10347194, 10600773, 12657561 and 1 more]; PRDX6 [PMID 8663127, 10187864, 10347194, 10600773, 10753880, 12657561 and 2 more]; RHBG [PMID 1417776, 8595899, 8663127, 10187864, 10347194, 10444453 and 7 more]; RPIA [PMID 6403048, 8663127, 10187864, 10347194, 10600773, 12072962 and 4 more]; RRM1 [PMID 1324004, 2206910, 8663127, 10187864, 10347194, 10600773 and 8 more]; RRM2 [PMID 1324004, 2206910, 8663127, 10187864, 10347194, 10600773 and 8 more]; RRM2B [PMID 1324004, 2206910, 8663127, 10187864, 10347194, 10600773 and 8 more]; SDS [PMID 8663127, 10187864, 10347194, 10600773, 12361482, 12657561 and 1 more]; SLC12A1 [PMID 7629105, 8640224, 8663127, 10187864, 10347194, 10600773 and 6 more].
SLC12A7 catalyses a step that follows the step catalysed by SLC12A3 [PMID 8528245, 8663127, 8670281, 8812482, 10187864, 10347194 and 6 more]; SLC12A4 [PMID 8663127, 10187864, 10347194, 10600773, 12657561, 12739168 and 1 more]; SLC12A5 [PMID 8663127, 10187864, 10347194, 10600773, 12657561, 12739168 and 1 more]; SLC12A6 [PMID 8663127, 10187864, 10347194, 10600773, 12657561, 12739168 and 1 more]; SLC1A1 [PMID 8663127, 10187864, 10347194, 10600773, 12657561, 12739168 and 2 more]; SLC1A2 [PMID 8663127, 10187864, 10347194, 10600773, 12657561, 12739168 and 2 more]; SLC1A6 [PMID 8663127, 10187864, 10347194, 10600773, 12657561, 12739168 and 2 more]; SLC1A7 [PMID 8663127, 10187864, 10347194, 10600773, 12657561, 12739168 and 2 more]; SLC24A2 [PMID 8663127, 9478004, 10187864, 10347194, 10484410, 10600773 and 7 more]; SLC24A3 [PMID 8663127, 9478004, 10187864, 10347194, 10484410, 10600773 and 7 more]; SLC26A4 [PMID 8663127, 10187864, 10347194, 10600773, 12657561, 12739168 and 2 more]; SLC4A1 [PMID 2594752, 3015590, 7506871, 7530501, 7683425, 7923606 and 20 more]; SLC4A10 [PMID 8663127, 10187864, 10347194, 10600773, 12657561, 12739168 and 2 more]; SLC4A2 [PMID 2594752, 3015590, 7506871, 7530501, 7683425, 7923606 and 20 more]; SLC4A8 [PMID 8663127, 10187864, 10347194, 10600773, 12657561, 12739168 and 2 more]; SLC4A9 [PMID 8663127, 10187864, 10347194, 10600773, 11302728, 12027221 and 4 more]; SLC6A14 [PMID 8663127, 10187864, 10347194, 10446133, 10600773, 12106695 and 6 more]; SLC6A20 [PMID 8663127, 10187864, 10347194, 10600773, 12657561, 12739168 and 6 more]; SLC6A4 [PMID 7681602, 8663127, 10187864, 10347194, 10600773, 12106695 and 7 more]; SLC6A5 [PMID 8183239, 8663127, 9845349, 10187864, 10347194, 10600773 and 7 more]; SLC6A6 [PMID 1324004, 2206910, 8010975, 8663127, 10187864, 10347194 and 11 more]; SLC7A9 [PMID 8663127, 10187864, 10347194, 10600773, 12657561, 12739168 and 2 more]; SLC9A1 [PMID 2536298, 2581505, 7631746, 8199403, 8595899, 8663127 and 7 more]; SLC9A2 [PMID 2536298, 2581505, 7631746, 8199403, 8595899, 8663127 and 7 more]; SLC9A3 [PMID 2536298, 2581505, 7631746, 8199403, 8595899, 8663127 and 7 more].
SLC12A7 catalyses a step that follows the step catalysed by SLC9A7 [PMID 8663127, 10187864, 10347194, 10600773, 11279194, 12657561 and 3 more]; SLC9A8 [PMID 8663127, 10187864, 10347194, 10600773, 11279194, 12657561 and 3 more].
SLC12A7 catalyses a step that precedes the step catalysed by AKR1A1 [PMID 8663127, 10187864, 10347194, 10600773, 12009299, 12657561 and 2 more]; AKR1B1 [PMID 8663127, 10187864, 10347194, 10600773, 12009299, 12657561 and 2 more]; ATP1A1 [PMID 2430951, 2477373, 2559024, 2838329, 8663127, 8798450 and 19 more]; ATP1A2 [PMID 2430951, 2477373, 2559024, 2838329, 8663127, 8798450 and 19 more]; ATP1A3 [PMID 2430951, 2477373, 2559024, 2838329, 8663127, 8798450 and 19 more]; ATP1A4 [PMID 2430951, 2477373, 2559024, 2838329, 8663127, 8798450 and 19 more]; ATP1B1 [PMID 2430951, 2477373, 2559024, 2838329, 8663127, 8798450 and 19 more]; ATP1B2 [PMID 2430951, 2477373, 2559024, 2838329, 8663127, 8798450 and 19 more]; ATP1B3 [PMID 2430951, 2477373, 2559024, 2838329, 8663127, 8798450 and 19 more]; ATP1B4 [PMID 8663127, 8833915, 9159180, 10187864, 10347194, 10456317 and 4 more]; ATP4A [PMID 1656976, 2160952, 7900835, 8045293, 8663127, 10187864 and 7 more]; ATP4B [PMID 1656976, 2160952, 7900835, 8045293, 8663127, 10187864 and 7 more]; CLTRN [PMID 8663127, 10187864, 10347194, 10600773, 12657561, 12739168 and 6 more]; CTPS1 [PMID 8663127, 10187864, 10347194, 10600773, 12657561, 121106695]; DCTD [PMID 7642519, 7685356, 8663127, 10187864, 10347194, 10600773 and 2 more]; GLUL [PMID 8663127, 10187864, 10347194, 10600773, 12657561, 121106695]; HIBCH [PMID 3888072, 8663127, 10187864, 10347194, 10600773, 12657561 and 1 more]; LGSN [PMID 8663127, 10187864, 10347194, 10600773, 12657561, 121106695]; LPO [PMID 8663127, 10187864, 10347194, 10600773, 10753880, 12657561 and 2 more]; PNPO [PMID 6380540, 8663127, 10187864, 10347194, 10600773, 12657561 and 1 more]; PRDX6 [PMID 8663127, 10187864, 10347194, 10600773, 10753880, 12657561 and 2 more]; RHBG [PMID 1417776, 8595899, 8663127, 10187864, 10347194, 10444453 and 7 more]; RPIA [PMID 6403048, 8663127, 10187864, 10347194, 10600773, 12072962 and 4 more]; RRM1 [PMID 1324004, 2206910, 8663127, 10187864, 10347194, 10600773 and 8 more]; RRM2 [PMID 1324004, 2206910, 8663127, 10187864, 10347194, 10600773 and 8 more].
SLC12A7 catalyses a step that precedes the step catalysed by RRM2B [PMID 1324004, 2206910, 8663127, 10187864, 10347194, 10600773 and 8 more]; SLC12A1 [PMID 7629105, 8640224, 8663127, 9355073, 9585600, 10187864 and 8 more]; SLC12A3 [PMID 8528245, 8663127, 8670281, 8812482, 10187864, 10347194 and 8 more]; SLC12A4 [PMID 8663127, 10187864, 10347194, 10600773, 12657561, 12739168 and 1 more]; SLC12A5 [PMID 8663127, 10187864, 10347194, 10600773, 12657561, 12739168 and 1 more]; SLC12A6 [PMID 8663127, 10187864, 10347194, 10600773, 12657561, 12739168 and 1 more]; SLC1A1 [PMID 8663127, 10187864, 10347194, 10600773, 12657561, 12739168 and 2 more]; SLC1A2 [PMID 8663127, 10187864, 10347194, 10600773, 12657561, 12739168 and 2 more]; SLC1A6 [PMID 8663127, 10187864, 10347194, 10600773, 12657561, 12739168 and 2 more]; SLC1A7 [PMID 8663127, 10187864, 10347194, 10600773, 12657561, 12739168 and 2 more]; SLC24A2 [PMID 8663127, 9478004, 10187864, 10347194, 10484410, 10600773 and 7 more]; SLC24A3 [PMID 8663127, 9478004, 10187864, 10347194, 10484410, 10600773 and 7 more]; SLC26A4 [PMID 8663127, 10187864, 10347194, 10600773, 12657561, 12739168 and 2 more]; SLC4A1 [PMID 2594752, 3015590, 7506871, 7530501, 7683425, 7923606 and 23 more]; SLC4A10 [PMID 8663127, 10187864, 10347194, 10600773, 12657561, 12739168 and 2 more]; SLC4A2 [PMID 2594752, 3015590, 7506871, 7530501, 7683425, 7923606 and 20 more]; SLC4A8 [PMID 8663127, 10187864, 10347194, 10600773, 12657561, 12739168 and 2 more]; SLC4A9 [PMID 8663127, 10187864, 10347194, 10600773, 11302728, 12027221 and 4 more]; SLC6A14 [PMID 8663127, 10187864, 10347194, 10446133, 10600773, 12106695 and 8 more]; SLC6A20 [PMID 8663127, 10187864, 10347194, 10600773, 12657561, 12739168 and 6 more]; SLC6A4 [PMID 7681602, 8663127, 10187864, 10347194, 10600773, 12106695 and 7 more]; SLC6A5 [PMID 8183239, 8663127, 9845349, 10187864, 10347194, 10600773 and 8 more]; SLC6A6 [PMID 1324004, 2206910, 8010975, 8663127, 10187864, 10347194 and 11 more]; SLC7A9 [PMID 8663127, 10187864, 10347194, 10600773, 12657561, 12739168 and 2 more]; SLC9A1 [PMID 2536298, 2581505, 7631746, 8199403, 8595899, 8663127 and 7 more].
SLC12A7 catalyses a step that precedes the step catalysed by SLC9A2 [PMID 2536298, 2581505, 7631746, 8199403, 8595899, 8663127 and 7 more]; SLC9A3 [PMID 2536298, 2581505, 7631746, 8199403, 8595899, 8663127 and 7 more]; SLC9A7 [PMID 8663127, 10187864, 10347194, 10600773, 11279194, 12657561 and 3 more]; SLC9A8 [PMID 8663127, 10187864, 10347194, 10600773, 11279194, 12657561 and 3 more].
SLC12A7 controls transport of the chemical ammonium [PMID 8663127, 10187864, 10347194, 10600773, 12657561, 121106695]; chloride [PMID 8663127, 10187864, 10347194, 10600773, 12106695, 12368912 and 3 more]; potassium(1+) [PMID 8663127, 10187864, 10347194, 10600773, 12106695, 12368912 and 3 more].